Target: CCDC88C
Organism: Homo sapiens
Identifier: Q9P219
Protein name: Protein Daple

Regulation collected from pathway and interaction resources:
- DVL1P1 (Putative segment polarity protein dishevelled homolog DVL1P1) activates CCDC88C [SIGNOR; PMID 23151663]
- EGFR (Epidermal growth factor receptor) acts on CCDC88C [PhosphoSite, REACH; PMID 29487190]
- PDGFRA (Platelet-derived growth factor receptor alpha) acts on CCDC88C [PhosphoSite; PMID 29487190]
- SRC (Proto-oncogene tyrosine-protein kinase Src) acts on CCDC88C [PhosphoSite, REACH; PMID 29487190]
- Signalling regulators without a cited paper, each acts on CCDC88C: INSR [PhosphoSite]
- FOXP3 (Forkhead box protein P3) regulates transcription of CCDC88C [HTRIdb; PMID 20554955]
- Phosphorylation at Tyr2023 by SRC [PhosphoSite, REACH; PMID 29487190]
- Phosphorylation at Tyr2025 by SRC [PhosphoSite, REACH; PMID 29487190]; EGFR [PhosphoSite, REACH; PMID 29487190]; PDGFRA [PhosphoSite]; INSR [PhosphoSite]

Intercellular roles and location: intracellular